Left side:
- 3alpha-hydroxy-5alpha-pregnan-20-one [brexanolone]: CHEBI:50169; formula C21H34O2, charge 0; SMILES CC(=O)[C@H]1CC[C@H]2[C@@H]3CC[C@H]4C[C@H](O)CC[C@]4(C)[C@H]3CC[C@]12C
- NADPH [NADPH(4−)]: CHEBI:57783; formula C21H26N7O17P3, charge -4; SMILES NC(=O)C1=CN([C@@H]2O[C@H](COP(=O)([O-])OP(=O)([O-])OC[C@H]3O[C@@H](n4cnc5c(N)ncnc54)[C@H](OP(=O)([O-])[O-])[C@@H]3O)[C@@H](O)[C@H]2O)C=CC1
- H(+) [hydron]: CHEBI:15378; formula H, charge 1; SMILES [H+]
Right side:
- 3alpha,20alpha-dihydroxy-5alpha-pregnane [5alpha-Pregnane-3alpha,20alpha-diol]: CHEBI:81470; formula C21H36O2, charge 0; SMILES C[C@H](O)[C@H]1CC[C@H]2[C@@H]3CC[C@H]4C[C@H](O)CC[C@]4(C)[C@H]3CC[C@]12C
- NADP(+) [NADP(3−)]: CHEBI:58349; formula C21H25N7O17P3, charge -3; SMILES NC(=O)c1ccc[n+]([C@@H]2O[C@H](COP(=O)([O-])OP(=O)([O-])OC[C@H]3O[C@@H](n4cnc5c(N)ncnc54)[C@H](OP(=O)([O-])[O-])[C@@H]3O)[C@@H](O)[C@H]2O)c1
Reaction SMILES (left to right): [H][C@@]12CC[C@]3([H])[C@]([H])(CC[C@@]4(C)[C@@]3([H])CC[C@]4([H])C(C)=O)[C@@]1(C)CC[C@@H](O)C2.NC(=O)C1=CN([C@@H]2O[C@H](COP(=O)([O-])OP(=O)([O-])OC[C@H]3O[C@@H](N4C=NC5=C4N=CN=C5N)[C@H](OP(=O)([O-])[O-])[C@@H]3O)[C@@H](O)[C@H]2O)C=CC1.[H+]>>[H][C@@]12CC[C@]3([H])[C@]([H])(CC[C@@]4(C)[C@@]3([H])CC[C@]4([H])[C@H](C)O)[C@@]1(C)CC[C@@H](O)C2.NC(=O)C1=CC=C[N+]([C@@H]2O[C@H](COP(=O)([O-])OP(=O)([O-])OC[C@H]3O[C@@H](N4C=NC5=C4N=CN=C5N)[C@H](OP(=O)([O-])[O-])[C@@H]3O)[C@@H](O)[C@H]2O)=C1
Status: approved, chemically balanced.

Enzymes curated in Swiss-Prot (9 proteins, 5 organisms):
- Homo sapiens (Human): AKR1C4, Aldo-keto reductase family 1 member C4 (P17516; physiological direction left-to-right; experimental; PMID:12604236); AKR1C2, Aldo-keto reductase family 1 member C2 (P52895; physiological direction left-to-right; curator inference; PMID:11995921, PMID:12604236); AKR1C1, Aldo-keto reductase family 1 member C1 (Q04828; physiological direction left-to-right; experimental; PMID:11995921, PMID:12604236)
- Macaca fuscata fuscata (Japanese macaque): AKR1C4, Aldo-keto reductase family 1 member C4 (Q95JH4; physiological direction left-to-right; experimental; PMID:15618685); AKR1C1, Aldo-keto reductase family 1 member C1 (Q95JH6; physiological direction left-to-right; by similarity)
- Bos taurus (Bovine): AKR1C4, Aldo-keto reductase family 1 member C4 (P52898; physiological direction left-to-right; by similarity)
- Macaca fascicularis (Crab-eating macaque) (Cynomolgus monkey): AKR1C4, Aldo-keto reductase family 1 member C4 (Q95JH5; physiological direction left-to-right; by similarity); AKR1C1, Aldo-keto reductase family 1 member C1 (Q95JH7; physiological direction left-to-right; by similarity)
- Pongo abelii (Sumatran orangutan) (Pongo pygmaeus abelii): AKR1C1, Aldo-keto reductase family 1 member C1 (Q5REQ0; physiological direction left-to-right; by similarity)

Literature: PMID:11995921, PMID:12604236

These participants make up RHEA:84159: 3alpha-hydroxy-5alpha-pregnan-20-one + NADPH + H(+) = 3alpha,20alpha-dihydroxy-5alpha-pregnane + NADP(+)
Cross-references: KEGG R08959
